Regulon: T-box(Val) regulon
Species: Pediococcus pentosaceus ATCC 25745
Database: RegPrecise 3
Biological process: Amino acid metabolism
Effector: Val-tRNA
Regulator family: RF00230
Regulog: T-box(Val) - Lactobacillaceae
Regulator type: RNA regulatory element
Size: 1 genes in 1 operons
Method: comparative genomics reconstruction; positions are relative to the first gene's start codon

Regulated operons:
Operon valS
  Element: TCTGAAGGTTATGAC... at -258 (score 90.4)
  valS (PEPE_1291): Valyl-tRNA synthetase (EC 6.1.1.9)
